PUF60: innate immunity interactions
Curated in InnateDB. Organism: Homo sapiens.

CDK2 physically associates with PUF60 (physical association). coimmunoprecipitation, embryonic stem cell line, PMID 21319273
EEB physically associates with PUF60 (physical association). anti bait coimmunoprecipitation, epithelial cell, prostate gland, PMID 24457600